Mesd (MGI:MGI:1891421)
Organism: Mus musculus
Type: Gene Ontology causal activity model

Annotated activities:
- Mesd has low-density lipoprotein particle receptor binding [PMID 16263759]
- Mesd acts causally upstream of or within protein localization to cell surface (primary input Lrp6) [PMID 18505367]
- Mesd acts causally upstream of or within protein folding [PMID 16263759]
- Mesd has protein binding; input Lrp6 [PMID 18505367]
Other statements:
- Mesd (located in plasma membrane) [PMID 16263759]